CPD-19853 (cpd36939) in ModelSEED biochemistry

formula C3HO3R2, charge -1; SMILES *C(=O)[C@@H](*)C(=O)[O-]

Synonyms: an (2R)-2-alkyl-3-oxoalkanoate; an (R)-2-alkyl-3-oxoalkanoate

MetaCyc CPD-19853; ChEBI 138341

Formed in:
- H2O + 2 ACYL-COA <=> 2 CoA + H+ + CPD-19853 (rxn41112, EC 2.3.3.20)
- NADP + 2-Alkyl-3-hydroxy-fatty-acids <=> NADPH + H+ + CPD-19853 (rxn46944)
- H2O + a 1,2-saturated acyl-CoA + an acyl-CoA <=> 2 CoA + H+ + CPD-19853 (rxn54001)